Binding of agonists to ionotropic glutamate receptors in adult brain causes excitotoxicity that mediates neuronal cell death, contributing to learning and memory impairment.
Adverse outcome pathway 48, AOP-Wiki. Short name: ionotropic glutamatergic receptors and cognition
OECD status: WPHA/WNT Endorsed

Abstract:
Under physiological conditions activation of glutamate ionotropic receptors such as N-methyl-D-aspartate (NMDARs), alpha-amino-3-hydroxy-5-methyl-4-isoxazolepropionate (AMPARs) and kainate (KARs) is responsible for basal excitatory synaptic transmission and main forms of synaptic plasticity such as long-term potentiation (LTP) and long-term depression (LTD) that are fundamental for learning and memory processes (Schrattenholz and Soskic, 2006). However, sustained (direct or indirect) over-activation of these receptors can induce excitotoxic neuronal cell death. Indeed, mainly increased Ca2+ influx through NMDARs promotes many pathways of toxicity due to generation of free radical species, reduced ATP production, endoplasmic reticulum (ER) stress and protein aggregation. Neuronal injury induced by over-activation of these receptors and the excessive Ca2+ influx is considered an early key event of excitotoxicity. Additionally, the excessive activation of NMDARs has been found to play a significant role in a variety of neurological disorders ranging from acute hypoxic-ischemic brain injury (Barenger et al., 2001) to chronic neurodegenerative diseases (Mehta et al., 2013). The proposed AOP is relevant to adult neurotoxicity testing. A molecular initiating event (MIE) has been defined as a direct binding of agonists to NMDARs or indirect, through prior activation of AMPARs and/or KARs resulting in sustained NMDARs over-activation causing excitotoxic neuronal cell death, mainly in hippocampus and cortex, two brain structures fundamental for learning and memory processes. The AOP is based on the empirical support describing (1) domoic acid (DomA) induced excitotoxicity triggered by indirect (through KARs/AMPARs) NMDARs over-activation leading to impaired learning and memory and (2) glufosinate (GLF) induced excitotoxicity that through direct binding to NMDARs causes convulsions and memory loss (Lanz et al., 2014). GLF is the methylphosphine analog of L-glutamate, used as a component of bactericidal and fungicidal herbicidal. DomA, a natural toxin that accumulates in mussels and shellfish is also an analogue of L-glutamate and among the most prominent features described after human exposure to DomA is memory impairment (Lefebvre and Robertson, 2010). DomA and GLF are described as the examples of the stressors due to large amounts of published data (especially in the case of DomA), however this AOP is relevant to any agonist that directly or indirectly cause NMDARs over-activation. Some of the known agonists selective for the NMDARs are derived from the naturally occurring amino acids such as ibotenic acid, homocysteine and l-aspartate and polyamines like spermidine.

Events in order:
1. Molecular initiating event: Binding of agonist, Ionotropic glutamate receptors [molecular level]
2. Key event: Overactivation, NMDARs [cellular level]
3. Key event: Increased, Intracellular Calcium overload [cellular level]
4. Key event: Increase, Mitochondrial dysfunction [cellular level]
5. Key event: Increase, Cell injury/death [cellular level]
6. Key event: Decreased, Neuronal network function in adult brain [organ level]
7. Key event: Neuroinflammation [tissue level]
8. Key event: N/A, Neurodegeneration [tissue level]
9. Adverse outcome: Impairment, Learning and memory [individual level]

Causal links:
- Binding of agonist, Ionotropic glutamate receptors -> Overactivation, NMDARs (adjacent, evidence high)
- Overactivation, NMDARs -> Increased, Intracellular Calcium overload (adjacent, evidence moderate)
- Increased, Intracellular Calcium overload -> Increase, Mitochondrial dysfunction (adjacent, evidence high, quantitative understanding moderate)
- Increase, Mitochondrial dysfunction -> Increase, Cell injury/death (adjacent, evidence moderate, quantitative understanding low)
- Increase, Cell injury/death -> N/A, Neurodegeneration (adjacent, evidence moderate)
- Increase, Cell injury/death -> Neuroinflammation (adjacent, evidence low, quantitative understanding low)
- Neuroinflammation -> N/A, Neurodegeneration (adjacent, evidence moderate)
- Decreased, Neuronal network function in adult brain -> Impairment, Learning and memory (adjacent, evidence moderate, quantitative understanding low)
- N/A, Neurodegeneration -> Neuroinflammation (adjacent, evidence moderate)
- N/A, Neurodegeneration -> Decreased, Neuronal network function in adult brain (adjacent, evidence low)

Taxa (evidence): human (high), mouse (high), rat (high)
Life stages: Adults (high)
Sex: Male (high), Female (high)

Evidence for chemical initiation (Binding of agonist, Ionotropic glutamate receptors):
Evidence for Chemical Initiation of this Molecular Initiating Event
L-Glutamate and glycine (or D-serine) are endogenous agonists that bind to the LBD of specific NMDA receptor subunits. Here listed some known agonists for NMDA receptor, some of them are specific to the NR1 subunit and some others to the NR2 subunit (reviewed in Traynelis et al., 2010):
Specific to NR1
Glycine,
l-Serine,
d-Serine,
l-Alanine,
d-Alanine,
d-Cycloserine,
HA 966, (+)-(1-hydroxy-3-aminopyrrolidine-2-one,)
β-Cl-d-Alanine,
β-F-dl-Alanine,
tri-F-dl-Alanine,
ACPC, 1-aminocyclopropane-1-carboxylic acid,
ACBC, 1-aminocyclobutane-1-carboxylic acid,
GLYX-13.
Specific to NR2
l-Glutamate,
d-Glutamate,
l-Aspartate,
d-Aspartate,
N-Methyl-l-aspartate,
N-Methyl-d-aspartate,
SYM208,1
l-Homocysteinsulfinate,
d-Homocysteinsulfinate,
l-Homocysteate,
d-Homocysteate,
l-Cysteinesulfinate,
l-Cysteate,
d-Cysteate,
Homoquinolinate,
Ibotenate,
(R,S)-(Tetrazol-5-yl)glycine,
L-CCG-IV, (2S,3R,4S)-2-(carboxycyclopropyl)glycine,
trans-ACBD, trans-1-aminocyclobutane-1,3-dicarboxylate,
cis-ADA, cis-azetidine-2,4-dicarboxylic acid,
trans-ADC, azetidine-2,4-dicarboxylic acid,
cis-ACPD, (1R,3R)-aminocyclopentane-cis-dicarboxylate,
cis-2,3-Piperidinedicarboxylic acid,
(R)-NHP4G, 2-(N-hydroxylpyrazol-4-yl)glycine,
(R,S)-Ethyl-NHP5G, 2-(N-hydroxypyrazol-5-yl)glycine,
(R)-Propyl-NHP5G, 2-(N-hydroxypyrazol-5-yl)glycine.
Domoic acid (DomA) is structurally similar to kainic acid (KA) and both of them are analogues of the excitatory neurotransmitter L-glutamate. DomA induces excitotoxicity by an integrative action on ionotropic glutamate receptors at pre- and post-synaptic sides. DomA directly activates KA/AMPARs receptors followed by indirect activation of the NMDARs. Indeed, indirect activation of NMDARs by DomA is linked to the fact that KA and AMPA receptors activated by DomA induce increased levels of intracellular Ca2+ and Na+ which, in turn, causes endogenous glutamate release that subsequently potentiates activation of NMDARs (Berman and Murray, 1997; Berman et al., 2002; Watanabe et al., 2011). DomA has been demonstrated through both in vitro and in vivo approaches to indirectly activate the NMDARs (reviewed in Pulido et al., 2008).
Glufosinate (GLF)((RS)-2-amino-4-(hydroxy(methyl)phosphonoyl)butanoic acid, phosphinothricin) is a phosphorus containing amino acid herbicide that is naturally occurring as a component of the bacteria-derived bactericidal and fungicidal tripeptides bialaphos and phosalacine (Lanz et al., 2014). There are studies suggesting that convulsive and amnesic effects of GLF are mediated through direct binding and activation of NMDAR (Lantz et al., 2014; Matsumura et al., 2001). GLF agonist action at the NMDAR is expected to occur through direct interaction with the glutamate binding site and requires binding of the glycine co-agonist as well as release of the magnesium block from the channel pore.

Regulatory relevance (Impairment, Learning and memory):
A prime example of impairments in learning and memory as the adverse outcome for regulatory action is developmental lead exposure and IQ function in children (Bellinger, 2012). Most methods are well established in the published literature and many have been engaged to evaluate the effects of developmental thyroid disruption. The US EPA and OECD Developmental Neurotoxicity (DNT) Guidelines (OCSPP 870.6300 or OECD TG 426) as well as OECD TG 443 (OECD, 2018) both require testing of learning and memory (USEPA, 1998; OECD, 2007) advising to use the following tests passive avoidance, delayed-matching-to-position for the adult rat and for the infant rat, olfactory conditioning, Morris water maze, Biel or Cincinnati maze, radial arm maze, T-maze, and acquisition and retention of schedule-controlled behavior. These DNT Guidelines have been deemed valid to identify developmental neurotoxicity and adverse neurodevelopmental outcomes (Makris et al., 2009).
Also, in the frame of the OECD GD 43 (2008) on reproductive toxicity, learning and memory testing may have potential to be applied in the context of developmental neurotoxicity studies. However, many of the learning and memory tasks used in guideline studies may not readily detect subtle impairments in cognitive function associated with modest degrees of developmental thyroid disruption (Gilbert et al., 2012).

Overall assessment:
The aim of the present AOP is to construct a linear pathway that captures the KEs and KERs that occur after binding of agonist to NMDA receptor in hippocampal and cortical neurons of adults. The majority of the KEs of the AOP are characterised by MODERATE essentiality for the AO (loss or reduction of cognitive function )or other KEs that follow. The biological plausibility in the majority of KERs is rated STRONG as there is extensive mechanistic understanding. However, the empirical support for the majority of presented KERs cannot be rated high as in most occasions the KEup and KEdown of a KER has not been investigated simultaneously, under the same experimental protocol or not in the suggested brain regions (cortex and hippocampus).

Domain of applicability:
Life Stage Applicability: This AOP is applicable for adults. However, studies exploring the neurotoxic effects of DomA on the developing nervous system demonstrate that DomA can cause neurobehavioral, biochemical and morphological effects similar to the ones observed in adult animals (reviewed in Costa et al., 2010). The DomA doses required to cause these effects in developing organisms are one to two orders of magnitude lower than those needed for loss or reduction of cognitive function in adults. This difference has been attributed to toxicokinetic and/or toxicodynamic particularities that exist between adults and children.
Taxonomic Applicability: The data used to support the KERs in this AOP derives from experimental studies conducted in primates, rats and mice or cell cultures of similar origin as well as from human epidemiological studies or clinical cases of DomA poisoning. The majority of the KEs in this AOP seem to be highly conserved across species. It remains to be proved if these KERs of the present AOP are also applicable for other species rather than human, primates, rats or mice. Increasing evidence from sea lions exposed to DomA further supports some of the KERs of the present AOP.
Sex Applicability: The majority of the studies addressing the KEs and KERs of this AOP have been carried out mainly in male laboratory animals. Few studies are available in females and some of them compare the effects between females and males. It appears that this AOP is applicable for both females and males.

Essentiality of the key events:
1) Essentiality of KE "NMDARs, Overactivation" for the KE "Cell death" is MODERATE. NMDARs play a central role in excitotoxic neuronal injury. Over-activation of these receptors causes disruption of Ca2+ homeostasis that through mitochondrial dysfunction triggers signals leading to apoptotic or necrotic death. However, the ways that cells respond to mitochondrial injury vary and often are considered unclear and controversial (Pivovarova and Andrews, 2010). However, NMDAR antagonists failed to reverse these Ca2+ induced cell deaths, leading to suggestions that NMDAR-independent pathways that involve α-amino-3-hydroxy-5-methyl-4-isoxazolepropionic acid receptors (AMPARs), acid-sensing channels and transient receptor potential channels might be also responsible for excitotoxic neuronal injury (Pivovarova and Andrews, 2010). Several agonists have higher affinity than NMDA itself but are not relevant for behavioural studies as NMDA activation leads to epilepsy and cell death, a common approach to induce neurotoxic lesions.
2) Essentiality of KE "Calcium influx, Increased" for the KE "Cell death" is MODERATE. Ca2+ plays important role in excitotoxicity but the mechanisms involved in excitotoxic cell death are still debated (Berliocchi et al., 2005). Depending on the extent and the duration of the Ca2+ influx, neurons survive, die through apoptotic mechanisms in case of sustained slow Ca2+ influx, or undergo necrosis when rapid high Ca2+ influx occurs. Over-expression of the endogenous calpain inhibitor, calpastatin, or the calpain-resistant isoform the Na+/Ca2+ exchanger 2 (NCX2) prevents Ca2+ overload and protects neurons from excitotoxicity (Bano et al., 2005).
3) Essentiality of KE "Mitochondria dysfunction" for the AO "Impairment of learning and memory" is STRONG. ROS is known to have a negative effect on synaptic plasticity and learning and memory (reviewed in Lynch, 2004). H2O2 inhibits LTP both in vitro and in vivo, which is associated with increased ROS. A negative correlation has been found between ROS concentration in hippocampus and ability of rats to sustain LTP. Administration of antioxidants, vitamins E and C, reverses the inhibitory effects of stress on LTP and prevents the increase of ROS in hippocampus. In transgenic mice that overexpress superoxide dismutase (SOD), the enzyme which catalyzes the conversion of superoxide to H2O2, the LTP in CA1 is inhibited. Intracerebroventricular injection of H2O2, at a concentration which increases ROS levels in hippocampus, impairs LTP that is prevented after pretreatment with the antioxidant phenylarsine oxide. Knocking down Forkhead box protein O1 (FoxO1) in mice, which is an important regulator of mitochondrial function, reverses mitochondrial abnormalities and cognitive impairment induced by DA in mice (Wu et al., 2013).
4) Essentiality of KE "Mitochondria dysfunction" for the KE "Cell death" is MODERATE. There is a considerable number of mitochondrial associated processes that lead to necrotic or apoptotic cell death such as uncoupling of oxidative phosphorylation, activation of the mitochondrial permeability transition pore (MPTP), release of pro-apoptotic proteins, activation of poly(ADP-ribose) polymerase-1 and proteases such as calpain, increased levels of and delayed Ca2+ de-regulation (Pivovarova and Andrews, 2010). Although the understanding of these mechanisms is clearly established, the cascade of events and the significance of them are less clear (Pivovarova and Andrews, 2010). A significant body of evidence, both clinical and experimental, supports a role for the mitochondrial permeability transition pore in excitotoxicity (reviewed in Pivovarova and Andrews, 2010). However, the effects of cyclosporin A, the classical MPTP inhibitor, on neuronal mitochondria are inconsistent raising doubts about its role in neural cell death. However, ADP/ATP translocator deficiency, which is not essential for MPTP but does regulate pore opening, protects neurons against excitotoxicity. Furthermore, MPTP opening renders neurons vulnerable to excitotoxicity.

Weight of evidence:
The table provides a summary of the biological plausibility and the empirical support for each KER described in this AOP based on "Annex 1: Guidance for assessing relative level of confidence in the overall AOP based on rank ordered elements" found in the User's Handbook.
More information about the evidence that support these KERs and the relevant literature can be found in each KER description.
The main base for the overall scoring is that the empirical support coming from the experiments with one stressor (domoic acid, DomA). However this AOP is not specific for DomA, it is applicable to any chemicals that act as NMDARs agonists.
KERs WoE | Biological plausibility | Does KEup occurs at lower doses than KEdown? | Does KEup occurs at earlier time points than KE down? | Is there higher incidence of KEup than of KEdown? | Inconsistencies/Uncertainties
Binding of agonist to NMDARs directly leads to NMDARs overactivation | Extensive understanding | N/A | Yes | N/A | Limited conficting data
NMDARs overactivation directly leads to increased calcium influx | Extensive understanding | Same dose | Yes | Not investigated | Limited conficting data
Increased calcium influx indirectly leads to mitochondrial dysfunction | Extensive understanding | Same dose | Yes | Yes | No conflicting data
Mitochondrial dysfunction directly leads to cell death | Extensive understanding | Same dose | Yes | Yes | Limited conficting data
Cell death leads to Neurodegeneration | Extensive understanding | Same dose | Yes | Yes | Limited conficting data
Cell death leads to Neuroinflammation | Extensive understanding | Not investigated | Not investigated | Not investigated | N/A
Neurodegeneration directly leads to Decreased neuronal network function | Extensive understanding | Not investigated | Not investigated | Not investigated | N/A
Decreased neuronal network function indirectly leads to loss or reduction of cognitive function | Scientific understanding is not completely established | Not investigated | Not investigated | Not investigated | N/A

Potential applications:
Exposure to xenobiotics can potentially affect the nervous system resulting in neurobehavioral alterations and/or neurological clinical symptoms. To assess the neurotoxic properties of compounds, current testing largely relies on neurobehavioural tests in laboratory animals, histopathological analysis, neurochemical and occasionally electrophysiological observations. Throughout the years, a significant number of methods have been developed to assess neurobehaviour in laboratory animals and a comprehensive summary of them can be found in OECD Series on testing and assessment, number 20, Guidance Document for Neurotoxicity Testing (2004). This document is considered an essential supplement to a substantial number of already existing OECD Test Guidelines that are applied to gain information on the neurotoxicity properties of chemical compounds. Namely, these are: general Test Guidelines such as single dose toxicity (e.g. OECD 402, 403, 420, 423 and 425), repeated dose toxicity (e.g. OECD 407 and 408), chronic exposure (e.g. OECD 452) as well as Test Guidelines specifically developed for the study of neurotoxicity in adult laboratory animals, such as OECD Test Guideline for Neurotoxicity (424).
Learning and memory is an important endpoint and a wide variety of tests to assess chemical effects on cognitive functions is available and used for the study of neurotoxicity. Some of these tests that allow the appreciation of cognitive function in laboratory animals are: habituation, ethologically based anxiety tests (elevated plus maze test, black and white box test, social interaction test), conditioned taste aversion (CTA), active avoidance, passive avoidance, spatial mazes (Morris water maze, Biel water maze, T-maze), conditional discrimination (simple discrimination, matching to sample), delayed discrimination (delayed matching-to-sample, delayed alternation) and eye-blink conditioning.
The present AOP can potentially provide the basis for development of a mechanistically informed IATA for neurotoxicity. The construction of IATA for predicting neurotoxic effects in adults is expected to make use of more than one AOP within an interconnected network in order to take into consideration all critical biological processes that may contribute to impairment of learning and memory in adults. Through this network, identification of KEs and KERs common across multiple AOPs can emerge that should be considered during IATA construction and that may inform also in vitro assay development. The development of alternative assays would allow screening of chemicals for potential NMDAR activators and reducing the use of in vivo studies.
Results from assays based on the KEs of this AOP can serve to interpret and accept results that derive from non-standard test methods. Omics data from toxicogenomic, transcriptomic, proteomic, and metabolomic studies can be interpreted in a structured way using this AOP that is relevant to adult neurotoxicity. Currently learning and memory testing is not required by the OECD TG 424. This AOP could serve as a base for chemical evaluation with potential to cause impairment of learning and memory. The assay development would refer to the identified in this AOP KEs that could form a testing strategy for identifying chemicals with potential to cause cognitive deficit. Finally, this AOP could provide the opportunity to group chemicals using not only chemical properties but also mechanistic information that can later inform data gap filling by read-across and predict neurotoxic properties of a target substance.

References:
Bano D, Young K.W, Guerin C.J, Lefeuvre R, Rothwell N.J, Naldini L, Rizzuto R, Carafoli E, Nicotera P. Cleavage of the plasma membrane Na+/Ca2+ exchanger in excitotoxicity. Cell, 2005, 120: 275-285.
Berliocchi L, Bano D, Nicotera P. Ca2+ signals and death programmes in neurons. Philos Trans R Soc Lond B Biol Sci., 2005, 360: 2255-2258.
Costa LG, Giordano G, Faustman EM. Domoic acid as a developmental neurotoxin. Neurotoxicology, 2010, 31(5):409-23.
Health Effects Test Guidelines OPPTS 870.6300 Developmental Neurotoxicity Study, US EPA, Prevention, Pesticides and Toxic Substances (7101), EPA 712-C-96, 239, 1996, 1-14.
Lynch MA. Long-term potentiation and memory. Physiol Rev. 2004, 84(1):87-136.
OECD (2004) Series on testing and assessment number 20, Guidance document for neurotoxicity testing.
OECD (2007). Test Guideline 426. OECD Guideline for Testing of Chemicals. Developmental Neurotoxicity Study. http://www.oecd.org/document/55/0,3343,en_2649_34377_2349687_1_1_ 1_1,00.html
OECD (2008) Nr 43 GUIDANCE DOCUMENT ON MAMMALIAN REPRODUCTIVE TOXICITY TESTING AND ASSESSMENT. ENV/JM/MONO(2008)16
Pivovarova NB, Andrews SB. Calcium-dependent mitochondrial function and dysfunction in neurons. FEBS J., 2010, 277: 3622-3636.
Wu DM, Lu J, Zhang YQ, Zheng YL, Hu B, Cheng W, Zhang ZF, Li MQ. Ursolic acid improves domoic acid-induced cognitive deficits in mice. Toxicol Appl Pharmacol., 2013, 271:127-36.